Text mining of the figure suggests these Homo sapiens genes: NLRP3, NEK7, TXNIP, SYK, FADD, HMGB1, TNF, IRF3
Text mining of the figure suggests these Mus musculus genes: Nlrp3, Nek7, Txnip, Syk, Fadd, Hmgb1, Tnf, Ifna, Irf7

Caption: NLRP3 inflammasome signaling in transplantation. This diagram displays the molecular mechanisms underlying NLRP3 inflammasome activation, with an emphasis on those specific to solid organ transplant. Classical Canonical NLRP3/caspase-1 activation: P2X7 receptor activation by extracellular ATP leads to MLKL activation. Exposure to pore-forming gasdermin D combined with lysosomal damage and cathepsin release promote potassium efflux, with consequent release of oxidized mitochondrial DNA and dd-cfDNA—leading to increase in mitochondrial ROS and cardiolipin externalization. This in turn promotes NLRP3 inflammasome oligomerization and activation with the consequent release of IL-1β,IL-18, and HMGB1 and the autocatalytic cleavage of caspase-1. This active form of caspase-1 is also a major driver of the cell death pathway pyroptosis (see main text). Non-canonical caspase-11-dependent NLRP3 activation—bacterial infection in transplant: Gram-negative bacteria activate caspase-11, cleaving pore-forming gasdermin D between the N-terminal and C-terminal domains. Cleaved gasdermin D promotes pyroptosis and the activation of canonical NLRP3-ASC-caspase-1 signaling. Non-canonical caspase-8 NLRP3 activation—fungal infection in transplant: TLRs activation by PAMPs and/or DAMPs such as dd-cfDNA activate the RIP1–FADD-caspase-8 pathway and NF-kB alongside the promotion of canonical NLRP3 activation. Moreover, fungal PAMPS, via dectin-1 activation, promote the activation of the MALT1–caspase-8–ASC complex, which promotes the processing and release of IL-1β. NLRP3 transcription steps: Transcription steps are regulated by TLRs—MyD88, TNFR and/or IFNα, β-JAK/STAT, which, promoting NF-κB activation, induce the transcription of pro-IL-1β, NLRP3, procaspase-1, IRF-3 and IRF-7, and procaspase-11. The activation of TLRs stimulates the formation of RIP1–FADD-caspase-8 complex accelerating NF-kB transcription.
Paper: The NLRP3 Inflammasome: Relevance in Solid Organ Transplantation. Ryan M. Burke, et al. Int J Mol Sci. 2021 Oct;22(19):10721. PMC8509131, F1
Pathway figure: NLRP3 Inflammasome: Relevance in Solid Organ Transplantation
